Reaction: H(+) + a substituted beta-amino acid = a beta-lactam + H2O
Mass and charge balanced.
Compounds:
- H(+) (MNXM1; mnx:PROTON), H, charge 1, SMILES [H+]
- a substituted beta-amino acid (MNXM740671; metacycM:CPD-8550), C3H3NO2*3, charge -1, SMILES [*]NC([*])C([*])C(=O)[O-]
- a beta-lactam (MNXM726580; metacycM:Beta-Lactams), C3H2NO*3, charge 0, SMILES [*]C1C(=O)N([*])C1[*]
- H2O (WATER; mnx:WATER), H2O, charge 0, SMILES [H]O[H]

The same reaction in each source database:
- MetaCyc: a beta-lactam + H2O => a substituted beta-amino acid + H+

Names: beta-lactamase
EC numbers: 3.5.2.6 (beta-lactamase)
Source identifiers: MetaCyc BETA-LACTAMASE-RXN
MetaNetX MNXR148329
